5-(N-methyl-N-isobutyl)amiloride
Mus musculus, Comparative Toxicogenomics Database, MeSH C056369

Interactions in context:
- 5-(N-methyl-N-isobutyl)amiloride inhibits the reaction [[lipopolysaccharide, E coli O55-B5 co-treated with IFNG protein] results in increased secretion of IL12B protein] (PMID 11420121)
